Lenapenem hydrochloride hydrate (JAN)
KEGG drug D01058
Also called: BO 2727

[Properties]
* Formula: C18H29N3O5S. HCl. H2O
* Exact mass: 453.1700
* Mol weight: 453.98

[Efficacy]
* Antibacterial, Cell wall biosynthesis inhibitor

[Class]
* Antibacterial
* DG01710  beta-Lactam antibiotic
* DG01713  Penicillin skeleton group
* DG01458  Carbapenem

[Classification]
* Drug groups > Antibacterial > DG01710  beta-Lactam antibiotic > DG01713  Penicillin skeleton group > DG01458  Carbapenem
* Antimicrobials > Antibacterials > Cell wall biosynthesis inhibitor, beta-lactam > Carbapenem

[Comment]
* beta-Lactam, carbapenem

[Cross-references]
* PubChem: 7848121
* LigandBox: D01058
